# Tola_2750 regulon

Organism: Aeromonas hydrophila subsp. hydrophila ATCC 7966
Source: RegPrecise 3
Regulator type: Transcription factor
Size: 2 genes in 2 operons
Method: comparative genomics reconstruction; positions are relative to the first gene's start codon

Regulated operons:
Operon AHA_3592
  Sites: CATTGTATC-(0)-GATACAATG at 682 (score 7.4); TATTGTCAC-(1)-ATGACAATT at 767 (score 8)
  AHA_3592: Transcriptional regulator, GntR family domain / Aspartate aminotransferase (EC 2.6.1.1)
Operon PF01810
  Sites: AATTGTCAT-(1)-GTGACAATA at -847 (score 8); CATTGTATC-(0)-GATACAATG at -761 (score 7.4)
  PF01810 (AHA_3591): Transporter, LysE family

Biological process: Metabolite transport
Regulator family: GntR/MocR
Regulator locus tag: AHA_3592
Regulog: Tola_2750 - Psychromonadaceae/Aeromonadales
